LY6K: pathway-derived functional interactions
Reactome functional interaction network. Organism: Homo sapiens.

- LY6K is acted on by [catalysis] GPLD1.